Caption: Bile acid (BA) and farnesoid X receptor (Fxr) signaling. Ileal Fxr pathway (red marking): The absorbed BAs activate Fxr signaling in the ileal enterocytes, inducing the production of mitogenic fibroblast growth factor (Fgf)15. After entering the portal circulation, Fgf15 binds to hepatocytes and activates the regeneration pathway via the Fgfr4 receptor. Hepatic Fxr pathway (green marking): absorbed BAs enter the portal circulation and reach the hepatocytes, where they activate hepatocyte Fxr signaling and initiate proliferation.
Paper: The Role of Farnesoid X Receptor in Accelerated Liver Regeneration in Rats Subjected to ALPPS. Noemi Daradics, et al. Curr Oncol. 2021 Dec;28(6):5240-5254. PMC8700148, F1
Pathway figure: Farnesoid X Receptor in Accelerated Liver Regeneration in Rats Subjected to ALPPS
